Regulated entity: SLC22A18
Type: protein
Organism: Homo sapiens
Identifier: Q96BI1
Protein name: Solute carrier family 67 member A1

Curated causal relations that act on it:
- RNF167 (E3 ubiquitin-protein ligase RNF167) destabilizes SLC22A18 by polyubiquitination.
  Evidence (PMID 16314844; Homo sapiens, HEK-293 cell): Here, we present evidences indicating that RING105, a novel conserved RING-finger protein with a PA (protease-associated) domain and a PEST sequence, is a ubiquitin ligase for TSSC5 that can function in concert with the ubiquitin-conjugating enzyme UbcH6. The polyubiquitin target site on TSSC5 was mapped to a region in the 6th hydrophilic loop.